PKB regulator [cytosol]
Signalling relations curated in SPIKE. Organism: Homo sapiens.
PKB regulator [cytosol]

- Family with members: THEM4, TRIB3